Compound: Oryzalexin E
KEGG compound C21561
Also called: ent-Sandaracopimaradiene-3beta,9alpha-diol; (3R,4aR,4bS,7S,10aR)-7-Ethenyl-1,1,4a,7-tetramethyl-1,2,3,4,4a,4b,5,6,7,9,10,10a-dodecahydrophenanthren-2,4b-diol

[Properties]
* Formula: C20H32O2
* Exact mass: 304.2402
* Mol weight: 304.47

[Reactions]
* ent-Sandaracopimaradien-3beta-ol + [Reduced NADPH---hemoprotein reductase] + Oxygen <=> Oryzalexin E + [Oxidized NADPH---hemoprotein reductase] + H2O (R11657, EC 1.14.14.122, 1.14.13.192)

[Pathways]
* Diterpenoid biosynthesis (map00904)
* Biosynthesis of secondary metabolites (map01110)

[Cross-references]
* PubChem: 336445199
